Organism: Homo sapiens
Source: HTRIdb
Content: experimentally verified transcription factor binding to human genes, grouped by technique and paper

Chromatin Immunoprecipitation, PMID 17785366 (1):
BCL2

Chromatin Immunoprecipitation, PMID 19147702 (1):
- ESR1 (estrogen receptor 1)

Chromatin Immunoprecipitation, PMID 20034404 (7):
CD28 COL5A2 ETS2 KAT6B OTOF TCF4 ZKSCAN7

Electrophoretic Mobility Shift Assay, PMID 15149733 (2):
RLN1, RLN2

Electrophoretic Mobility Shift Assay, PMID 17958742 (1):
- PROS1 (protein S)

Transcription factor: PGR (progesterone receptor)
